Pathway: S-adenosylmethioninamine biosynthesis
Organism: Pseudoalteromonas translucida (strain TAC 125)

Class: Amine and polyamine biosynthesis

Sub-pathway: S-adenosylmethioninamine from S-adenosyl-L-methionine
Step 1 of 1: S-adenosylmethionine decarboxylase proenzyme, gene speD (PSHAa0199), UniProt Q3IFT4, EC 4.1.1.50
  S-adenosyl-L-methionine + H(+) = S-adenosyl 3-(methylsulfanyl)propylamine + CO2 [RHEA:15981]
  Cofactors: pyruvate
  Evidence for the pathway: by sequence model
